Sirt5 (MGI:MGI:1915596)
Organism: Mus musculus
Type: Gene Ontology causal activity model

Annotated activities:
- Sirt5 acts causally upstream of or within obsolete regulation of succinate dehydrogenase activity (input Sdha) [PMID 26388266]
- Sirt5 acts causally upstream of or within peptidyl-lysine desuccinylation (occurs in heart; occurs in mitochondrion) [PMID 26388266]
- Sirt5 acts causally upstream of or within response to ischemia (occurs in heart) [PMID 26388266]
- Sirt5 has protein-succinyllysine desuccinylase activity; occurs in heart; occurs in mitochondrion [PMID 26388266]
Other statements:
- Sirt5 (located in mitochondrion) [PMID 26388266]